# Starch + n H2O <=> (n+1) Maltodextrin
KEGG reaction R11261

Equation
Starch + n H2O <=> (n+1) Maltodextrin

Compounds
  H2O (C00001, H2O)
  Starch (C00369, (C12H20O10)n)
  Maltodextrin (C01935, H2O(C6H10O5)n)

Pathways
  Starch and sucrose metabolism (map00500)
  Metabolic pathways (map01100)
  Biosynthesis of secondary metabolites (map01110)

Modules
  Trehalose biosynthesis, D-glucose 1P => trehalose (M00565)

Enzymes
  isoamylase (EC 3.2.1.68)

Orthologs
  isoamylase (ISA, treX, K01214): Arabidopsis DBE1, ISA1, ISA3
